Target: DHFR
Organism: Homo sapiens
Identifier: P00374
Protein name: Dihydrofolate reductase

Regulation collected from pathway and interaction resources:
- E2F1 (Transcription factor E2F1) activates DHFR [ACSN, SPIKE, Wang; PMID 11564866, 8441401, 18319725]
- E2F3 (Transcription factor E2F3) activates DHFR [ACSN, SPIKE; PMID 10733529, 15014447, 18319725]
- E2F2 (Transcription factor E2F2) activates DHFR [ACSN, SPIKE; PMID 11564866, 18319725]
- E2F4 (Transcription factor E2F4) activates (majority of sources) or inhibits DHFR [ACSN, SPIKE, Wang; PMID 11564866, 18319725]
- CSNK2A1 (Casein kinase II subunit alpha) acts on DHFR [PhosphoSite; PMID 30961929]
- MDM2 (E3 ubiquitin-protein ligase Mdm2) inhibits DHFR [HPRD, Lit-BM-17, Wang; PMID 18451149]
- Signalling regulators without a cited paper, each inhibits DHFR: RBL1, RBL2 [Wang]
- Signalling regulators without a cited paper, each activates DHFR: SP1, TFDP1, TFDP2 [Wang]
- SP1 (Transcription factor Sp1) induces transcription of DHFR [ExTRI, HTRI, HTRIdb, NTNU.Curated, DoRothEA confidence D; PMID 11158299, 11389717, 12788094, 1597451, 1740417, 1820211, 1834700, 3945313, 8552092, 8622648, 9363748, 9591776, 9819401]
- E2F1 (Transcription factor E2F1) induces transcription of DHFR [ARACNe-GTEx, ExTRI, NTNU.Curated, SIGNOR, TFactS, TRRUST, DoRothEA confidence A; PMID 10336493, 10597240, 12565705, 14618416, 15481443, 20580656, 7494286, 8441401, 8816912, 9096302, 9819401]
- TFDP1 (Transcription factor Dp-1) induces transcription of DHFR [ARACNe-GTEx, ExTRI, GEREDB, JASPAR, NTNU.Curated, SIGNOR, TRRUST, DoRothEA confidence A; PMID 11158299, 12788094, 14618416, 16135794, 18793430]
- CUX1 (Homeobox protein cut-like 1) induces transcription of DHFR [ExTRI, NTNU.Curated; PMID 18064384]
- CUX1 (Protein CASP) induces transcription of DHFR [ExTRI, NTNU.Curated; PMID 18064384]
- E2F4 (Transcription factor E2F4) represses transcription of DHFR [ExTRI, JASPAR, NTNU.Curated, PAZAR, RegNetwork, TRED, DoRothEA confidence A; PMID 11158299]
- ELK3 (ETS domain-containing protein Elk-3) represses transcription of DHFR [ExTRI, NTNU.Curated; PMID 15684718]
- NR0B2 (Nuclear receptor subfamily 0 group B member 2) represses transcription of DHFR [NTNU.Curated; PMID 12571228]
- RB1 (Retinoblastoma-associated protein) represses transcription of DHFR [TRRUST; PMID 9671466]
- SP2 (Transcription factor Sp2) induces transcription of DHFR [ExTRI, NTNU.Curated; PMID 14726517]
- hsa-miR-192-5p targets the mRNA of DHFR [miRTarBase, miRecords; PMID 26506238, 19088023]
- hsa-miR-24-3p targets the mRNA of DHFR [miR2Disease, miRTarBase, miRecords; PMID 17686970, 20041160]
- hsa-miR-196a-3p targets the mRNA of DHFR [miRTarBase; PMID 32509188]
- Small molecules without a cited paper, each acts on DHFR: 126941, 135400182, 135410875, 148121, 2733526, 5746 [CancerDrugsDB]
- Phosphorylation at Ser145 by CSNK2A1 [PhosphoSite]
- Phosphorylation at Ser168 by CSNK2A1 [PhosphoSite]
- Binding partners, no direction known: FKBP1A [HPRD, SPIKE; PMID 12812497, 16189514]; HSPD1 [HPRD, SPIKE; PMID 8559246, 8976559, 16189514]; TOMM20 [HPRD, SPIKE; PMID 9119086, 16189514]

Intercellular roles and location: intracellular, receptor